MNXR167364: reaction in the MetaNetX namespace

Reaction: (5Z,8Z,11Z,14Z)-eicosatetraenoyl-CoA + a 1-O-alkyl-sn-glycero-3-phosphocholine = CoA + a 1-alkyl-2-(5Z,8Z,11Z,14Z)-eicosatetraenoyl-sn-glycero-3-phosphocholine
Not balanced or not checked.
Compounds:
- (5Z,8Z,11Z,14Z)-eicosatetraenoyl-CoA (MNXM1104493; chebi:57368), C41H62N7O17P3S, charge -4, SMILES CCCCC/C=C\C/C=C\C/C=C\C/C=C\CCCC(=O)SCCNC(=O)CCNC(=O)[C@H](O)C(C)(C)COP(=O)([O-])OP(=O)([O-])OC[C@H]1O[C@@H](N2C=NC3=C2N=CN=C3N)[C@H](O)[C@@H]1OP(=O)([O-])[O-]
- a 1-O-alkyl-sn-glycero-3-phosphocholine (MNXM727572; chebi:30909), C8H19NO6P*, charge 0, SMILES [*]OC[C@@H](O)COP(=O)([O-])OCC[N+](C)(C)C
- CoA (MNXM727276; chebi:57287), C21H32N7O16P3S, charge -4, SMILES CC(C)(COP(=O)([O-])OP(=O)([O-])OC[C@H]1O[C@@H](N2C=NC3=C2N=CN=C3N)[C@H](O)[C@@H]1OP(=O)([O-])[O-])[C@@H](O)C(=O)NCCC(=O)NCCS
- a 1-alkyl-2-(5Z,8Z,11Z,14Z)-eicosatetraenoyl-sn-glycero-3-phosphocholine (MNXM734206; chebi:28894), C28H49NO7P*, charge 0, SMILES [*]OC[C@H](COP(=O)([O-])OCC[N+](C)(C)C)OC(=O)CCC/C=C\C/C=C\C/C=C\C/C=C\CCCCC

The same reaction in each source database:
- Rhea 37715: a 1-O-alkyl-sn-glycero-3-phosphocholine + (5Z,8Z,11Z,14Z)-eicosatetraenoyl-CoA = a 1-alkyl-2-(5Z,8Z,11Z,14Z)-eicosatetraenoyl-sn-glycero-3-phosphocholine + CoA
